Thiamine diphosphate biosynthesis in Cyanidium caldarium (Red alga)

Class: Cofactor biosynthesis

Member: Thiazole synthase, gene thiG, UniProt O19915, EC 2.8.1.10
  [ThiS sulfur-carrier protein]-C-terminal-Gly-aminoethanethioate + 2-iminoacetate + 1-deoxy-D-xylulose 5-phosphate = [ThiS sulfur-carrier protein]-C-terminal Gly-Gly + 2-[(2R,5Z)-2-carboxy-4-methylthiazol-5(2H)-ylidene]ethyl phosphate + 2 H2O + H(+) [RHEA:26297]
  Location: Plastid, chloroplast
  Evidence for the pathway: by sequence model
